MNXR136260: isohexadecanoyl-CDPdiacylglycerol:sn-glycerol-3-phosphate 3-phosphatidyltransferase

Reaction: CMP (MNXM1103302) + Diisohexadecanoylphosphatidylglycerophosphate (MNXM11394) = sn-glycerol 3-phosphate (MNXM66) + CDP-1,2-diisohexadecanoylglycerol (MNXM8380)
Not balanced or not checked.
EC numbers: 2.7.8.5 (CDP-diacylglycerol--glycerol-3-phosphate 1-phosphatidyltransferase)

The same reaction in each source database:
- ModelSEED rxn10264 (isohexadecanoyl-CDPdiacylglycerol:sn-glycerol-3-phosphate 3-phosphatidyltransferase): Glycerol-3-phosphate + CDP-1,2-diisohexadecanoylglycerol = CMP + Diisohexadecanoylphosphatidylglycerophosphate
